Mechanistic illustration of PANoptosis in cell death and key cellular processes
Targeting panoptosis: a narrative review of its therapeutic potential in kidney disease. Yuxin Guo, et al. BMC Nephrol. 2025;26(NA). PMC12481750, F2

Mechanistic illustration of PANoptosis in cell death and key cellular processes. This figure illustrates the interactions between PANoptosis and various cellular stress mechanisms. PANoptosis integrates multiple cell death pathways, including mitochondrial damage (releasing CytC and DAMPs), endoplasmic reticulum stress (involving MDH1-K118 and IDH1-K93), ferroptosis (linked to ROS and GPX4), autophagy (regulated by Nrf2 and Beclin-1), and non-coding RNAs (such as miR-21-5P and miR-200a-5P). It also highlights the roles of inflammasomes (AIM2-PANoptosome and NLRP3), extracellular traps (dsDNA and TLR3), and other key molecules like ZBP1-PANoptosome and RIPK1

Text mining of the figure suggests these Homo sapiens genes: GPX4, RIPK3, NLRP3, AIM2, GSDMD, HMGB1, TLR3
